Relations of Homo sapiens RANP1 in Comparative Toxicogenomics Database, through Pathway Commons

RANP1 is affected by bisphenol A [PMID 29275510].